Effect of caloric restriction on energy metabolism translates into longevity
Peroxisome proliferator-activated receptor-γ: too much of a good thing causes harm. Terrie-Anne Cock, et al. EMBO Rep. 2004 Feb;5(2):142-147. PMC1298993, F3

The effect of caloric restriction on energy metabolism translates into longevity. Caloric restriction decreases energy levels, which leads to the activation of a signalling cascade to enhance longevity. Decreased glucose intake reduces the flow of carbon through the glycolytic pathway and slows down the conversion of ADP to ATP, which eventually alters the NAD+:NADH ratio. SIRT1, which is a NAD+-regulated chromatin deacetylase, prolongs lifespan in response to caloric restriction in lower organisms. Also, signalling by insulin/insulin-like growth factor 1 (IGF-1) is attenuated under these conditions, which allows the FOXO forkhead transcription factors to increase stress resistance (pro-ageing). As extremes in fat mass are inversely related to lifespan, this indicates that PPARγ could also affect longevity, although the mechanisms are not yet established.
